Organism: Haemophilus influenzae (strain ATCC 51907 / DSM 11121 / KW20 / Rd)

Sub-pathway: L-asparagine from L-aspartate (ammonia route)
Step 1 of 1: Aspartate--ammonia ligase, gene asnA (HI_0564), UniProt P44338, EC 6.3.1.1
  L-aspartate + NH4(+) + ATP = L-asparagine + AMP + diphosphate + H(+) [RHEA:11372]
  Location: Cytoplasm
  Evidence for the pathway: by sequence model

Pathway: L-asparagine biosynthesis (amino-acid biosynthesis) in Haemophilus influenzae (strain ATCC 51907 / DSM 11121 / KW20 / Rd).
